Reaction: NADH (MNXM10) + Acyl-[acyl-carrier protein] (MNXM729096) = Long-chain aldehyde (MNXM726975) + ACP (MNXM740696) + NAD(+) (MNXM8)
Not balanced or not checked.
Compounds:
- NADH (MNXM10; chebi:57945), C21H27N7O14P2, charge -2, SMILES NC(=O)C1=CN([C@@H]2O[C@H](COP(=O)([O-])OP(=O)([O-])OC[C@H]3O[C@@H](N4C=NC5=C4N=CN=C5N)[C@H](O)[C@@H]3O)[C@@H](O)[C@H]2O)C=CC1
- Acyl-[acyl-carrier protein] (MNXM729096; seedM:cpd11628)
- Long-chain aldehyde (MNXM726975; seedM:cpd11709), C3H5O*, charge 0, SMILES [*]CCC=O
- ACP (MNXM740696; seedM:cpd11493)
- NAD(+) (MNXM8; chebi:57540), C21H26N7O14P2, charge -1, SMILES NC(=O)C1=CC=C[N+]([C@@H]2O[C@H](COP(=O)([O-])OP(=O)([O-])OC[C@H]3O[C@@H](N4C=NC5=C4N=CN=C5N)[C@H](O)[C@@H]3O)[C@@H](O)[C@H]2O)=C1

The same reaction in each source database:
- ModelSEED: NAD + ACP + Long-chain aldehyde = NADH + H+ + Acyl-[acyl-carrier protein]

Names: long-chain-aldehyde:NAD+ oxidoreductase (acyl-[acyl-carrier protein]-forming); R09484; long-chain acyl-[acyl-carrier-protein] reductase
EC numbers: 1.2.1.80 (long-chain acyl-[acyl-carrier-protein] reductase)
Source identifiers: ModelSEED rxn16326
MetaNetX MNXR173723
